Reaction: H2O + NADP+ + 3-Methoxy-4-hydroxyphenylacetaldehyde <-> H+ + NADPH + Homovanillate (SABIO-RK)
Pathways: Metabolic pathways; Tyrosine metabolism
KEGG Reaction: R04889